MNXR185576: D-aminoacyl-tRNA deacylase

Reaction: D-aspartate (MNXM1364496) + tRNAasp (MNXM90752) = a D-aspartyl-[tRNAasp] (MNXM743857) + H2O (WATER)
Not balanced or not checked.
Compounds:
- D-aspartate (MNXM1364496; chebi:29990), C4H6NO4, charge -1, SMILES [NH3+][C@H](CC(=O)[O-])C(=O)[O-]
- tRNAasp (MNXM90752; metacycM:ASP-tRNAs), C28H34N11O21P3*, charge -3, SMILES [*]OP(=O)([O-])OC[C@H]1O[C@@H](N2C=CC(N)=NC2=O)[C@H](O)[C@@H]1OP(=O)([O-])OC[C@H]1O[C@@H](N2C=CC(N)=NC2=O)[C@H](O)[C@@H]1OP(=O)([O-])OC[C@H]1O[C@@H](N2C=NC3=C(N)N=CN=C32)[C@H](O)[C@@H]1O
- a D-aspartyl-[tRNAasp] (MNXM743857; metacycM:D-aspartyl-tRNA-Asp), C32H39N12O24P3*, charge -3, SMILES [*]OP(=O)([O-])OC[C@H]1O[C@@H](N2C=CC(N)=NC2=O)[C@H](O)[C@@H]1OP(=O)([O-])OC[C@H]1O[C@@H](N2C=CC(N)=NC2=O)[C@H](O)[C@@H]1OP(=O)([O-])OC[C@H]1O[C@@H](N2C=NC3=C(N)N=CN=C32)[C@H](OC(=O)[C@H]([NH3+])CC(=O)[O-])[C@@H]1O
- H2O (WATER; mnx:WATER), H2O, charge 0, SMILES [H]O[H]
EC numbers: 3.1.1.96 (D-aminoacyl-tRNA deacylase)

The same reaction in each source database:
- MetaCyc RXN-19728: a D-aspartyl-[tRNAasp] + H2O => D-aspartate + tRNAasp + H+
- ModelSEED rxn44161: H2O + D-aspartyl-tRNA-Asp = H+ + D-Aspartate + ASP-tRNAs
